Curated chemical-gene interactions, Comparative Toxicogenomics Database
Organism: Mus musculus

Interactions in context:
- SULT1A1 protein results in increased chemical synthesis of the compound metabolite (PMID 25053625)
- SULT1D1 protein results in increased chemical synthesis of the compound metabolite (PMID 25053625)

Compound: 2-methylfuran (MeSH C029060)
